# St3gal2, ST3 beta-galactoside alpha-2,3-sialyltransferase 2 (Rattus norvegicus)

Lipid-related gene in the LIPID MAPS Proteome Database (LMP012702). Gene ID 64442. UniProt Q11205.

Synonyms: Siat5; Siat4b;
Map Location: 19q12
EC Number: 2.4.99.4
Summary: Gal beta 1,3GalNAc alpha 2,3-sialyltransferase with potential substrates of asialo-GM1 and GM1 [RGD, Feb 2006]
Catalytic Activity: CMP-N-acetylneuraminate + beta-D-galactosyl- 1,3-N-acetyl-alpha-D-galactosaminyl-R = CMP + alpha-N- acetylneuraminyl-2,3-beta-D-galactosyl-1,3-N-acetyl-alpha-D- galactosaminyl-R.
Function: It may be responsible for the synthesis of the sequence NeuAc-alpha-2,3-Gal-beta-1,3-GalNAc- found in terminal carbohydrate groups of certain glycoproteins, oligosaccharides and glycolipids. SIAT4A and SIAT4B sialylate the same acceptor substrates but exhibit different Km values.
Pathway: Protein modification; protein glycosylation.
Ptm: The soluble form derives from the membrane form by proteolytic processing.
Similarity: Belongs to the glycosyltransferase 29 family
Subcellular Location: Golgi apparatus, Golgi stack membrane; Single-pass type II membrane protein. Secreted. Note=Membrane- bound form in trans cisternae of Golgi. Secreted into the body fluid.
KEGG pathways: Glycosaminoglycan biosynthesis - keratan sulfate; Glycosphingolipid biosynthesis - ganglio series; Glycosphingolipid biosynthesis - globo series; Metabolic pathways; Mucin type O-Glycan biosynthesis
Reactome pathways: Asparagine N-linked glycosylation; Biosynthesis of the N-glycan precursor (dolichol lipid-linked oligosaccharide, LLO) and transfer to a nascent protein; Disease; Glycogen storage diseases; Glycosaminoglycan metabolism; Keratan sulfate biosynthesis; Keratan sulfate/keratin metabolism; Metabolism; Metabolism of carbohydrates; Metabolism of proteins; MPS I - Hurler syndrome; MPS II - Hunter syndrome; MPS IIIA - Sanfilippo syndrome A; MPS IIIB - Sanfilippo syndrome B; MPS IIIC - Sanfilippo syndrome C; MPS IIID - Sanfilippo syndrome D; MPS IV - Morquio syndrome A; MPS IV - Morquio syndrome B; MPS IX - Natowicz syndrome; MPS VII - Sly syndrome; MPS VI - Maroteaux-Lamy syndrome; Mucopolysaccharidoses; Myoclonic epilepsy of Lafora; O-linked glycosylation; O-linked glycosylation of mucins; Post-translational protein modification; Sialic acid metabolism; Synthesis of substrates in N-glycan biosythesis; Termination of O-glycan biosynthesis
GO function: beta-galactoside (CMP) alpha-2,3-sialyltransferase activity (IEA); sialyltransferase activity (IDA)
GO process: protein glycosylation (IDA); sialylation (IDA)
GO component: extracellular region (IEA); integral component of Golgi membrane (IEA)
Domains: Glycosyl transferase, family 29; Sialyltransferase